Possible Homo sapiens genes, matched automatically to the figure's text: ALAD, UROS, UROD, ABCB6, CPOX, PPOX, FECH

Caption: The pathway for heme biosynthesis and indeterminate trafficking of heme in the cytosol. Heme is bioactive and its synthesis is tightly regulated. The final steps of heme biosynthesis occur inside the mitochondria, following which it is effluxed out into the cytosol to be incorporated in heme proteins that mature and function outside the mitochondria. Adapted and modified from Severance and Hamza Chem Rev 109: 4596–4616, 2009. ALA, delta-aminolevulinic acid; ALAD, delta-aminolevulinic acid dehydratase; ALAS, delta-aminolevulinic acid synthase; CPgenIII, coproporphyrinogen III; CPOX, coproporphyrinogen oxidase; FECH, ferrochelatase; Hb, hemoglobin; HMB, hydroxymethylbilane; IM, inner membrane; IMS, intermembrane space; Mb, myoglobin; Mfrn, mitoferrin; OGC, oxoglutarate carrier; OM, outer membrane; PBG, porphobilinogen; PBGD, porphobilinogen deaminase; PPgenIX, protoporphyrinogen IX; PPIX, protoporphyrin IX; PPOX, protoporphyrinogen oxidase; UROD, uroporphyrinogen decarboxylase; UROgenIII, uroporphyrinogen III; UROS, uroporphyrinogen synthase. To see this illustration in color, the reader is referred to the web version of this article at www.liebertpub.com/ars
Paper: Regulation of sGC via hsp90, Cellular Heme, sGC Agonists, and NO: New Pathways and Clinical Perspectives. Arnab Ghosh, et al. Antioxid Redox Signal. 2017 Feb 1;26(4):182-190. PMC5278824, FIG. 1.
Pathway figure: Regulation of sGC via hsp90, Cellular Heme, sGC Agonists, and NO: New Pathways and Clinical Perspectives
